Organism: not recorded

Reactions catalysed
Gulonic acid + NAD <=> 3-Dehydro-L-gulonate + NADH + Hydrogen Ion

Enzyme or complex: L-gulonate 3-dehydrogenase (Crystallin, lambda 1, cryl1, UniProt Q0V973)